MNXR114806: 3-vinylbacteriochlorophyllide d 3(1)-hydratase

Reaction: 12-ethyl-8-propyl-3-vinylbacteriochlorophyllide d (MNXM162402) + H(+) (MNXM1) + H2O (WATER) = 12-Ethyl-8-propylbacteriochlorophyllide d (MNXM163109)
Mass and charge balanced.
Compounds:
- 12-ethyl-8-propyl-3-vinylbacteriochlorophyllide d (MNXM162402; chebi:90966), C35H35MgN4O3, charge -1, SMILES C=CC1=C(C)C2=CC3=[N+]4C(=C5CC(=O)C6=C5N5C(=C6CC)C=C6C(CCC)=C(C)C7=[N+]6[Mg-2]54N2C1=C7)[C@@H](CCC(=O)[O-])[C@@H]3C
- H(+) (MNXM1; mnx:PROTON), H, charge 1, SMILES [H+]
- H2O (WATER; mnx:WATER), H2O, charge 0, SMILES [H]O[H]
- 12-Ethyl-8-propylbacteriochlorophyllide d (MNXM163109; keggC:C21433), C35H38MgN4O4, charge 0, SMILES CCCC1=C(C)/C2=C/C3=C(C(C)O)C(C)=C4/C=C5\N=C(C6=C7C(=C(CC)/C(=C/C1=N2)N7[Mg]N43)C(=O)C6)[C@@H](CCC(=O)O)[C@@H]5C
EC numbers: 4.2.1.169 (3-vinylbacteriochlorophyllide d 3(1)-hydratase)

The same reaction in each source database:
- KEGG R11512: 12-Ethyl-8-propyl-3-vinylbacteriochlorophyllide d + H2O <=> 12-Ethyl-8-propylbacteriochlorophyllide d
- MetaCyc RXN-17434: 12-ethyl-8-propylbacteriochlorophyllide d <= 12-ethyl-8-propyl-3-vinylbacteriochlorophyllide d + H2O
